One subsystem of OptFlux repository model iOD907, a genome-scale metabolic model of Kluyveromyces lactis NRRL Y-1140: 3 reactions and 3 genes.

- C00002 ATP + C00224_Adenylyl sulfate_C10H14N5O10PS -> C00008 ADP + C00053_3'-Phosphoadenylyl sulfate_C10H15N5O13P2S in the cytoplasmic. R00509 C3 (ATP+Adenylylsulfate=>ADP+3'-Phosphoadenylylsulfate) (EC 2.7.1.25), encoded by MET14_KLULA_KLLA0B13321g.
- C00001 H2O + C00053_3'-Phosphoadenylyl sulfate_C10H15N5O13P2S -> C00059 Sulfate + C00054_Adenosine 3',5'-bisphosphate_C10H15N5O10P2 in the cytoplasmic. R00507 C3 (3'-Phosphoadenylylsulfate+H2O=>Sulfate+Adenosine3',5'-bisphosphate) (EC 3.6.1.9, 3.6.2.2), encoded by NPP1_KLULA_KLLA0A11374g.
- C00002 ATP + C00059 Sulfate -> C00013 Diphosphate + C00224_Adenylyl sulfate_C10H14N5O10PS in the cytoplasmic. R00529 C3 (ATP+Sulfate=>Diphosphate+Adenylylsulfate) (EC 2.7.7.4), encoded by MET3_KLLA0E09835g.

Subsystem: Purine metabolism and Sulfur metabolism